Calicheamicin PsAg
KEGG compound C21340

[Properties]
* Formula: C40H47IN2O15S4
* Exact mass: 1050.0904
* Mol weight: 1050.98

[Reactions]
* 4-Deoxy-4-thio-alpha-D-digitoxosyl-calicheamicin T0 + 5-Iodo-2,3-dimethoxyorsellinate-[acp] <=> Calicheamicin PsAg + Acyl-carrier protein (R11419)
* dTDP-4-ethylamino-3-O-methyl-2,4-dideoxy-L-threo-pentopyranose + Calicheamicin PsAg <=> dTDP + Calicheamicin alpha1(I) (R11420, EC 2.4.2.-)
* dTDP-3-O-methyl-beta-L-rhamnose + Calicheamicin PsAg <=> dTDP + Calicheamicin alpha3(I) (R11423, EC 2.4.1.-)

[Pathways]
* Biosynthesis of enediyne antibiotics (map01059)
* Metabolic pathways (map01100)
* Biosynthesis of secondary metabolites (map01110)

[Modules]
* Calicheamicin biosynthesis, calicheamicinone => calicheamicin (M00833)

[Cross-references]
* PubChem: 319902579
